GZMB
Organism: Homo sapiens
Modification: cleavage
Protein name: Granzyme B

Substrates and sites (the sources may list a subunit or partner of the modifying enzyme):
BID: Asp75 [HPRD; PMID 11085743]
CASP3: Asp175 [HPRD; PMID 9233763, 9694885]
DFFA: Asp117 [HPRD; PMID 11406587]; Asp224 [HPRD; PMID 11406587]